Organism: Mus musculus
Source: miRTarBase
Content: experimentally tested microRNA to target interactions; genes are those of the organism named

Repressed targets with strong evidence (1):
- Hdac3 (histone deacetylase 3): ChIP-seq, Immunofluorescence, Luciferase reporter assay, qRT-PCR, Western blot (site gguaccCCCAGGGUGUUUACu, gguaccGGCACCUGUGGGCGAu); PMID 24619412

Weak evidence from HITS-CLIP, PMID 19536157 (1):
- Mbtps2 (membrane-bound transcription factor peptidase, site 2)

Weak evidence from HITS-CLIP, PMID 21258322 (12):
Crkl, Gm14137, Gon7, Gpi1, Hk2, Moap1, Myo1c, Nol3, Nxpe2, Pbld1, Syt13, Tceal8

Weak evidence from HITS-CLIP, PMID 23142080 (9):
- Cyld (CYLD lysine 63 deubiquitinase)
- Dlgap1 (DLG associated protein 1)
- Bach2 (BTB and CNC homology, basic leucine zipper transcription factor 2)
- Plet1 (placenta expressed transcript 1)
- Fbxo32 (F-box protein 32)
- Tacc2 (transforming, acidic coiled-coil containing protein 2)
- Tspan13 (tetraspanin 13)
- Atp2b1 (ATPase, Ca++ transporting, plasma membrane 1)
- Hoxb9 (homeobox B9)

Weak evidence from HITS-CLIP, PMID 23597149 (1):
- Lhfpl4 (lipoma HMGIC fusion partner-like protein 4)

Weak evidence from HITS-CLIP, PMID 25083871 (1):
- Atp2a2 (ATPase, Ca++ transporting, cardiac muscle, slow twitch 2)

microRNA: mmu-miR-384-3p
